Organism: Homo sapiens
Source: DisGeNet, disease

Members (109):
- ACE2, ACKR4, AGTR1, AHR, ALPG, APOE, ARNT, CD163, CD164, CD226, CD68, CD69, CD7, CD82, CD84, CD8A, CEACAM1, CEACAM5, CEACAM6, CHIA, COL13A1, COL1A1, COL1A2, COL4A6, COL5A1, COL5A2, COL6A1, COL6A3, COL9A2, CRISP3, CSF3, CSRNP3, CXCL10, CYP1A1, CYP24A1, DHFR, DIAPH2-AS1, ECM1, ECM2, EMP1, FETUB, FGF7, FLRT3, FN1, FST, GLS, HABP2, HSD17B1, IFI35, IFI44
- IFI6, IFNA10, IGF1, IGF2, IGFBP1, IGFBP3, IGFBP6, IL11, IL12B, IL16, IL1B, IL20RA, IL24, IL5RA, IL6, IL9, INHA, ITGB4, ITGB6, JAK2, KLK10, LAMA4, LGALS14, LGALS3, LIF, MAP2, MAPRE3, MGAT2, MGP, MMP11, MMP12, MMP15, MMP19, MMP26, MMP7, MUC4, NCAM1, PAEP, PCDHA3, PGF, PRLR, PTGIS, PTHLH, RBP4, SDF2L1, SERPINB3, SERPINB4, SPAG5, SST, TFRC
- TGFB1, TGFBI, TGFBR1, TIMP2, TIMP3, TNFSF10, TNFSF13, TNR, TRAF1

Category: Abortion, Tubal